PhrR - Vibrionales
Vibrionales, RegPrecise 3

Biological process: Light-dependent DNA repair
Effector: Heat shock; Adenosylcobalamin
Regulator family: MerR
Regulator type: Transcription factor
Regulation mode: repressor
Genomes: Vibrio vulnificus CMCP6 (12 genes); Vibrio parahaemolyticus RIMD 2210633 (12 genes); Vibrio cholerae O1 biovar eltor str. N16961 (12 genes); Vibrio angustum S14 (12 genes); Vibrio shilonii AK1 (12 genes); Vibrio harveyi ATCC BAA-1116 (12 genes)
Most common sites: TGTACAAAAAAAATATTTGTACA, TGTACAAGTAATTTTTTTGTACA, TATACAAAAAAACAATCGGTATA, TGTACAACTAATTTTCTTGTACA, TATACAACTAAACTTTTTGTATA, TATACAAGTTTTTTTTTTGTACA

Regulated gene orthologs, most conserved first:
- COG3272 (COG1683: Uncharacterized conserved protein / COG3272: Hypothetical protein YbgA): 6 of 6 genomes (VV21541, VPA1473, VCA0055, VAS14_11844, VSAK1_17997, VIBHAR_05120)
- phrR (Transcriptional regulator, MerR family, associated with photolyase): 6 of 6 genomes (VV21542, VPA1472, VCA0056, VAS14_11864, VSAK1_17992, VIBHAR_05121)
- phr (Deoxyribodipyrimidine photolyase (EC 4.1.99.3)): 6 of 6 genomes (VV21543, VPA1471, VCA0057, VAS14_11869, VSAK1_17987, VIBHAR_05122)
- PF07366 (Protein of unknown function DUF1486): 6 of 6 genomes (VV1_2936, VP1119, VC1118, VAS14_11874, VSAK1_00115, VIBHAR_01814)
- PF00106 (Oxidoreductase, short-chain dehydrogenase/reductase family (EC 1.1.1.-)): 6 of 6 genomes (VV1_2935, VP1120, VC1119, VAS14_11879, VSAK1_00120, VIBHAR_01815)
- PF01593 (Flavin containing amine oxidoreductase): 6 of 6 genomes (VV1_2934, VP1121, VC1120, VAS14_11884, VSAK1_00125, VIBHAR_01816)
- PF07103 (Protein of unknown function DUF1365): 6 of 6 genomes (VV1_2933, VP1122, VC1121, VAS14_11889, VSAK1_00130, VIBHAR_01817)
- PF02353 (S-adenosyl-L-methionine dependent methyltransferase, similar to cyclopropane-fatty-acyl-phospholipid synthase): 6 of 6 genomes (VV1_2932, VP1123, VC1122, VAS14_11894, VSAK1_00135, VIBHAR_01818)
- PF11086 (Protein of unknown function DUF2878): 6 of 6 genomes (VV1_2931, VP1124, VC1123, VAS14_11899, VSAK1_00140, VIBHAR_01819)
- ykuD (L,D-transpeptidase catalytic domain): 5 of 6 genomes (VV21544, VPA1470, VCA0058, VSAK1_17982, VIBHAR_05123)
- FIG026291 (FIG026291: Hypothetical periplasmic protein): 5 of 6 genomes (VV1_2930, VP1125, VC1124, VSAK1_00145, VIBHAR_01820)
- FIG002577 (FIG002577: Putative lipoprotein precursor): 5 of 6 genomes (VV1_2929, VP1126, VC1125, VSAK1_00150, VIBHAR_01821)
- VAS14_11849 (hypothetical protein): 1 of 6 genomes (VAS14_11849)
- metY (O-acetylhomoserine sulfhydrylase (EC 2.5.1.49) / O-succinylhomoserine sulfhydrylase (EC 2.5.1.48)): 1 of 6 genomes (VAS14_11859)
